MNXR147201: glutathione:L-amino-acid 5-glutamyltransferase

Reaction: an L-alpha-amino acid (MNXM381) + glutathione (MNXM490899) = L-cysteinylglycine (MNXM683) + (5-L-Glutamyl)-L-amino acid (MNXM730665)
Not balanced or not checked.
Compounds:
- an L-alpha-amino acid (MNXM381; chebi:59869), C2H4NO2*, charge 0, SMILES [*][C@H]([NH3+])C(=O)[O-]
- glutathione (MNXM490899; chebi:57925), C10H16N3O6S, charge -1, SMILES [NH3+][C@@H](CCC(=O)N[C@@H](CS)C(=O)NCC(=O)[O-])C(=O)[O-]
- L-cysteinylglycine (MNXM683; chebi:61694), C5H10N2O3S, charge 0, SMILES [NH3+][C@@H](CS)C(=O)NCC(=O)[O-]
- (5-L-Glutamyl)-L-amino acid (MNXM730665; seedM:cpd12381), C7H10N2O5*, charge -1, SMILES [*][C@H](NC(=O)CC[C@H]([NH3+])C(=O)[O-])C(=O)[O-]
EC numbers: 2.3.2.2 (gamma-glutamyltransferase)

The same reaction in each source database:
- ModelSEED rxn05952 (glutathione:L-amino-acid 5-glutamyltransferase; R01262): GSH + L-Amino acid = Cys-Gly + (5-L-Glutamyl)-L-amino acid
